Caption: Molecular mechanism and pathway of JNK activation by p85. The full-length p85 regulatory subunit activates JNK through the insulin/cdc42/MKK pathway. Activation of JNK results in negative feedback on the insulin signaling pathway. Thus, the loss of p85 improves insulin sensitivity, in part by diminishing this JNK-mediated negative regulation. (This figure is a modification from .)
Paper: Insulin/IGF-1 and ROS signaling pathway cross-talk in aging and longevity determination. John Papaconstantinou. Mol Cell Endocrinol. ;299(1):89-100. PMC2873688, F4
Pathway figure: Molecular mechanism and pathway of JNK activation by p85
